Alkylated-Bases (cpd22344) in ModelSEED biochemistry

Synonyms: an alkylated nucleobase; an alkylated nucleotide base

MetaCyc Alkylated-Bases

Formed in:
- H2O + Alkylated-DNAs <=> Alkylated-Bases + DNA-N (rxn18018, EC 3.2.2.21)
- H2O + Alkylated-DNAs <=> Alkylated-Bases + DNA-containing-abasic-Sites (rxn41681, EC 3.2.2.21)